Organism: Streptococcus pyogenes serotype M1

Sub-pathway: UDP-alpha-D-glucuronate from UDP-alpha-D-glucose
Step 1 of 1: UDP-glucose 6-dehydrogenase, gene hasB (SPy_2201), UniProt P0C0F5, EC 1.1.1.22
  UDP-alpha-D-glucose + 2 NAD(+) + H2O = UDP-alpha-D-glucuronate + 2 NADH + 3 H(+) [RHEA:23596]

Pathway: UDP-alpha-D-glucuronate biosynthesis (nucleotide-sugar biosynthesis) in Streptococcus pyogenes serotype M1.
